Source: MetaCyc pathway diagram

Processes:
1. D-carnitine => L-carnitine
   catalysed by: carnitine racemase
2. L-carnitine + NAD+ <=> H+ + 3-dehydrocarnitine + NADH
   catalysed by: L-carnitine dehydrogenase (needs or is activated by NAD+) (inhibited by Hg2+, Ca2+, Mn2+, Ni2+, Cu2+, Li+, p-chloromercuribenzoate, Ag+, Zn2+, Co2+); L-carnitine dehydrogenase; L-carnitine dehydrogenase (needs or is activated by L-carnitine) (inhibited by Zn2+, D-carnitine, trimethylamine, Pb2+, CTAB, Hg2+, Cu2+)
3. 3-dehydrocarnitine + H+ => trimethylaminoacetone + CO2
4. 2 NAD+ + H2O + trimethylaminoacetone + O2 => glycine betaine + 2 NADH + CO2 + 3 H+

This is the pathway D-carnitine degradation II

Identifier: PWY-7472
